Relations of Homo sapiens CCDC140 in Comparative Toxicogenomics Database, through Pathway Commons
Gene-to-gene relations here were derived automatically, often by joining two papers through a shared chemical. They need not mean that one gene acts on the other.

CCDC140 has its expression controlled by NOG [PMID 27188386].
CCDC140 is affected by 4,4'-sulfonyldiphenol [PMID 31601247]; Arsenic [PMID 21291286]; aflatoxin B1 [PMID 27153756]; all-trans-retinoic acid [PMID 33167477]; arsenite(3-) [PMID 23974009]; belinostat [PMID 27188386]; benzo[a]pyrene [PMID 27901495]; bis(2-ethylhexyl) phthalate [PMID 31163220]; bisphenol A [PMID 31601247]; dorsomorphin [PMID 27188386]; entinostat [PMID 26272509, 27188386]; fulvestrant [PMID 31601247]; panobinostat [PMID 26272509, 27188386]; trichostatin A [PMID 24935251]; valproic acid [PMID 24383497, 24935251, 25979313, 27188386].